Organism: Homo sapiens
Source: DisGeNet, disease

Members (11):
- COL8A1, DLL3, EYA1, FMR1, FOLR1, GRK2, KLF4, NOTCH1, SALL1, SIX1, SLC31A1

Category: Congenital Abnormality